Cardiac mitochondrion model: Nucleotide Salvage Pathway
Organism: Homo sapiens
3 reactions.
The model file names no subsystems; reactions are grouped by the subsystem or pathway that their identifiers have in BiGG, VMH, KEGG or MetaCyc, so a group may be only a fragment of its pathway.

1. Adenylate kinase (ADK1), EC 2.7.4.3
   AMP C10H12N5O7P + ATP C10H12N5O13P3 <=> 2 ADP C10H12N5O10P2  (cytosol)

2. Adentylate kinase  ITP   mitochondrial (ADK4m)
   AMP C10H12N5O7P + ITP C10H11N4O14P3 <=> ADP C10H12N5O10P2 + IDP C10H11N4O11P2  (mitochondrion)

3. Nucleoside-diphosphate kinase (ATP:GDP) (NDPK1), EC 2.7.4.6
   ATP C10H12N5O13P3 + GDP C10H12N5O11P2 <=> ADP C10H12N5O10P2 + GTP C10H12N5O14P3  (cytosol)